Ethacridine
KEGG drug group DG00186

Members:
* D07924  Ethacridine (INN)
* D01248  Acrinol hydrate (JP19)

Comment:
* ATC code: B05CA08 D08AA01
